Pathway figure: Efficient Generation of Megakaryocyte Progenitors and Platelets From HSPCs via JAK2/STAT3 Signaling
Paper: Efficient Generation of Megakaryocyte Progenitors and Platelets From HSPCs via JAK2/STAT3 Signaling. Huicong Liu, et al. Adv Sci (Weinh). 2025 Jun;12(23). PMC12199311, F7
Text mining of the figure suggests these Homo sapiens genes: STAT3, HES7, JAK2, CCND1

Caption: Mechanistic diagram illustrating the pathways and mechanisms involved in the enhanced differentiation of MkP induced by VGM cocktail
